# Prkcq (protein kinase C, theta)

Organism: Mus musculus
Source: PhosphoSitePlus regulatory sites

Modified sites with a known effect (1):
- T219 phosphorylation: SAINSREtMFHKERF | function: activity, induced | note: T cell activation | PMID 31694643

Protein type: EC 2.7.11.13; KINASE; Kinase, protein; Protein kinase, AGC; Protein kinase, Ser/Thr (non-receptor)
UniProt: Q02111
